Candidate Homo sapiens genes, from OCR of the figure and alias matching: MTOR, MCL1, BAX, BID, FADD, DRAM1, APAF1, XIAP

Caption: Apoptosis and autophagy:S. costus and L. sativum activate p53, which leads to DNA damage response, cell cycle arrest, and apoptosis by upregulating pro-apoptotic proteins like Bax and Bak while down regulating anti-apoptotic proteins such as Bcl-2 and Mcl-1. Additionally, S. costus influences autophagy pathways, including Beclin-1 and the interaction of death receptors, leading to autophagic cell death. It includes also the apoptosis by ROS generation, which leads to mitochondrial dysfunction and apoptosis. R. tripartite is also involved in the modulation of the PI3K/AKT/mTOR pathway
Paper: From Herb to Hope: A Systematic Exploration of Medicinal Plants' Role in Cancer Therapy. Sahar S. Alghamdi, et al. J Cancer. 2025;16(14). PMC12595254, F4
Pathway figure: Apoptosis and autophagy:S
